Left side:
- a 2-acylglycerol [2-monoglyceride]: CHEBI:17389; formula C4H7O4R, charge 0; SMILES [1*]C(=O)OC(CO)CO
- an acyl-CoA [acyl-CoA(4−)]: CHEBI:58342; formula C22H31N7O17P3SR, charge -4; SMILES [1*]C(=O)SCCNC(=O)CCNC(=O)[C@H](O)C(C)(C)COP(=O)([O-])OP(=O)([O-])OC[C@H]1O[C@@H](n2cnc3c(N)ncnc32)[C@H](O)[C@@H]1OP(=O)([O-])[O-]
Right side:
- a 2,3-diacyl-sn-glycerol [2,3-diacyl-sn-glycerol]: CHEBI:75524; formula C5H6O5R2, charge 0; SMILES [1*]C(=O)OC[C@@H](CO)OC([2*])=O
- CoA [coenzyme A(4−)]: CHEBI:57287; formula C21H32N7O16P3S, charge -4; SMILES CC(C)(COP(=O)([O-])OP(=O)([O-])OC[C@H]1O[C@@H](n2cnc3c(N)ncnc32)[C@H](O)[C@@H]1OP(=O)([O-])[O-])[C@@H](O)C(=O)NCCC(=O)NCCS
Reaction SMILES (left to right): [1*]C(=O)OC(CO)CO.[1*]C(=O)SCCNC(=O)CCNC(=O)[C@H](O)C(C)(C)COP(=O)([O-])OP(=O)([O-])OC[C@H]1O[C@@H](N2C=NC3=C2N=CN=C3N)[C@H](O)[C@@H]1OP(=O)([O-])[O-]>>[1*]C(=O)OC[C@@H](CO)OC([2*])=O.CC(C)(COP(=O)([O-])OP(=O)([O-])OC[C@H]1O[C@@H](N2C=NC3=C2N=CN=C3N)[C@H](O)[C@@H]1OP(=O)([O-])[O-])[C@@H](O)C(=O)NCCC(=O)NCCS
Status: approved, chemically balanced.

Enzymes curated in Swiss-Prot (10 proteins, 5 organisms):
- Bos taurus (Bovine): MOGAT1, 2-acylglycerol O-acyltransferase 1 (Q70VZ7; physiological direction left-to-right; by similarity)
- Homo sapiens (Human): MOGAT2, 2-acylglycerol O-acyltransferase 2 (Q3SYC2; physiological direction left-to-right; curator inference; PMID:12621063, PMID:27184406); MOGAT1, 2-acylglycerol O-acyltransferase 1 (Q96PD6; physiological direction left-to-right; by similarity)
- Mus musculus (Mouse): Mogat2, 2-acylglycerol O-acyltransferase 2 (Q80W94; physiological direction left-to-right; curator inference; PMID:12621063, PMID:12730219); Mogat1, 2-acylglycerol O-acyltransferase 1 (Q91ZV4; physiological direction left-to-right; curator inference; PMID:12077311, PMID:12621063)
- Xenopus laevis (African clawed frog): mogat2-a, 2-acylglycerol O-acyltransferase 2-A (Q2KHS5; physiological direction left-to-right; by similarity); mogat1, 2-acylglycerol O-acyltransferase 1 (Q3KPP4; physiological direction left-to-right; by similarity); mogat2-b, 2-acylglycerol O-acyltransferase 2-B (Q5M7F4; physiological direction left-to-right; by similarity)
- Xenopus tropicalis (Western clawed frog) (Silurana tropicalis): mogat1, 2-acylglycerol O-acyltransferase 1 (Q28C88; physiological direction left-to-right; by similarity); mogat2, 2-acylglycerol O-acyltransferase 2 (Q5M8H5; physiological direction left-to-right; by similarity)

These participants make up RHEA:38467: a 2-acylglycerol + an acyl-CoA = a 2,3-diacyl-sn-glycerol + CoA
Gene Ontology function: GO:0003846 2-acylglycerol O-acyltransferase activity
Specific form of: a 2-acylglycerol + an acyl-CoA = a 1,2-diacylglycerol + CoA (RHEA:16741)
